Organism: Homo sapiens

Ligands in cell-cell communication lists:
1. DAG1 (Dystroglycan 1): listed by Baccin 2019 (via LIANA); most lists have ligand and receptor the other way round

Receptor: LAMC2
Protein name: Laminin subunit gamma-2